Target: POLD1+POLD2+POLD3+POLD4
Organism: Homo sapiens
Identifier: complex of P28340_P49005_Q15054_Q9HCU8

Regulation collected from pathway and interaction resources:
- PCNA (DNA sliding clamp PCNA) activates POLD1+POLD2+POLD3+POLD4 [SIGNOR; PMID 12930972]
- Signalling regulators without a cited paper, each activates POLD1+POLD2+POLD3+POLD4: EXO1 [KEGG-MEDICUS]
- Binding partners, no direction known: WRNIP1 [SPIKE; PMID 15670210]

Intercellular roles and location: intracellular